Organism: Ruegeria sp. (strain TM1040) (Silicibacter sp.)

Sub-pathway: (S)-tetrahydrodipicolinate from L-aspartate
Step 4 of 4: 4-hydroxy-tetrahydrodipicolinate reductase, gene dapB (TM1040_0087), UniProt Q1GKJ6, EC 1.17.1.8
  (S)-2,3,4,5-tetrahydrodipicolinate + NAD(+) + H2O = (2S,4S)-4-hydroxy-2,3,4,5-tetrahydrodipicolinate + NADH + H(+) [RHEA:35323]
  (S)-2,3,4,5-tetrahydrodipicolinate + NADP(+) + H2O = (2S,4S)-4-hydroxy-2,3,4,5-tetrahydrodipicolinate + NADPH + H(+) [RHEA:35331]
  Location: Cytoplasm
  Function: Catalyzes the conversion of 4-hydroxy-tetrahydrodipicolinate (HTPA) to tetrahydrodipicolinate.
  Evidence for the pathway: by sequence model

Sub-pathway: LL-2,6-diaminopimelate from (S)-tetrahydrodipicolinate (succinylase route)
Step 3 of 3: Succinyl-diaminopimelate desuccinylase 1, gene dapE1 (TM1040_2996), UniProt Q1GC88, EC 3.5.1.18
  N-succinyl-(2S,6S)-2,6-diaminopimelate + H2O = (2S,6S)-2,6-diaminopimelate + succinate [RHEA:22608]
  Cofactors: Zn(2+), Co(2+)
  Function: Catalyzes the hydrolysis of N-succinyl-L,L-diaminopimelic acid (SDAP), forming succinate and LL-2,6-diaminopimelate (DAP), an intermediate involved in the bacterial biosynthesis of lysine and meso-diaminopimelic acid, an essential component of bacterial cell walls.
  Evidence for the pathway: by sequence model
Step 3 of 3: Succinyl-diaminopimelate desuccinylase 2, gene dapE2 (TM1040_3116), UniProt Q1GMM6, EC 3.5.1.18
  N-succinyl-(2S,6S)-2,6-diaminopimelate + H2O = (2S,6S)-2,6-diaminopimelate + succinate [RHEA:22608]
  Cofactors: Zn(2+), Co(2+)
  Evidence for the pathway: by sequence model

Pathway: L-lysine biosynthesis via DAP pathway (amino-acid biosynthesis) in Ruegeria sp. (strain TM1040) (Silicibacter sp.).
